Possible Homo sapiens genes, matched automatically to the figure's text: VEGFA, VEGFB, VEGFC, VEGFD, PGF, ACP5, CD40LG, TRAF2, TRRAP, TDRD7, SCYL1, TK1, TK2, KDR

Caption: Targeting VEGF signaling.Abbreviations: TK, tyrosine kinase; VEGF, vascular endothelial growth factor; VEGFR, VEGF receptor.
Paper: Clinical Development of VEGF Signaling Pathway Inhibitors in Childhood Solid Tumors. Julia Glade Bender, et al. Oncologist. 2011 Nov;16(11):1614-1625. PMC3233297, F1
Pathway figure: Targeting VEGF signaling.Abbreviations: TK, tyrosine kinase; VEGF, vascular endothelial growth factor; VEGFR, VEGF receptor
